Cyclo[(Z)-alpha,beta-didehydrophenylalanyl-L-leucyl] (cpd31164) in ModelSEED biochemistry

formula C15H18N2O2, charge 0, mass 258.1368; SMILES CC(C)C[C@@H]1NC(=O)/C(=C/c2ccccc2)NC1=O; InChIKey JYJCBJDZVMKEFV-VWLVURMCSA-N

Synonyms: (3Z,6S)-3-Benzylidene-6-(2-methylpropyl)piperazine-2,5-dione; (3Z,6S)-3-benzylidene-6-isobutylpiperazine-2,5-dione; cyclo(DeltaPhe-L-Leu); cyclo(L-Leu-DeltaPhe); cyclo(L-leucyl-dehydrophenylalanyl)

KEGG C20521; ChEBI 71618

Formed in:
- O2 + Cyclo(L-leucyl-L-phenylalanyl) => H2O2 + Cyclo[(Z)-alpha,beta-didehydrophenylalanyl-L-leucyl] (rxn40159, EC 1.3.3.13)
Consumed in:
- O2 + Cyclo[(Z)-alpha,beta-didehydrophenylalanyl-L-leucyl] <=> H2O2 + H+ + Albonoursin (rxn40160)